enabled by AIF1 Scer
GO-CAM causal activity model. Organism: Saccharomyces cerevisiae S288C.
Gene products: AIF1

Activities:
1. oxidoreductase activity, acting on NAD(P)H, quinone or similar compound as acceptor, enabled by AIF1 [PMID 15381687]